iECUMN_1333: Cofactor and Prosthetic Group Biosynthesis (part 1 of 2)
Organism: Escherichia coli UMN026
224 reactions and 179 genes.

reaction | equation | compartment | EC | gene rule | PMID
ADCS: 4-amino-4-deoxychorismate synthase | Chorismate + L-Glutamine → 4-amino-4-deoxychorismate + L-Glutamate | cytosol | 2.6.1.85 | pabA [ECUMN_3823] and pabB [ECUMN_2104] | -
ADCL: 4-aminobenzoate synthase | 4-amino-4-deoxychorismate → 4-Aminobenzoate + H+ + Pyruvate | cytosol | 4.1.3.38 | pabC [ECUMN_1273] | -
DHPS2: Dihydropteroate synthase | 4-Aminobenzoate + 6-hydroxymethyl-dihydropterin pyrophosphate → Dihydropteroate + Diphosphate | cytosol | 2.5.1.15 | folP [ECUMN_3657] | -
DHFS: Dihydrofolate synthase | ATP + Dihydropteroate + L-Glutamate → ADP + 7,8-Dihydrofolate + H+ + Phosphate | cytosol | 6.3.2.12, 6.3.2.17 | folC [ECUMN_2655] | -
DHFR: Dihydrofolate reductase | 7,8-Dihydrofolate + H+ + NADPH ⇌ NADP+ + 5,6,7,8-Tetrahydrofolate | cytosol | 1.5.1.3 | folM [ECUMN_1894] or folA [ECUMN_0050] | -
DXPS: 1-deoxy-D-xylulose 5-phosphate synthase | Glyceraldehyde 3-phosphate + H+ + Pyruvate → CO2 + 1-deoxy-D-xylulose 5-phosphate | cytosol | 2.2.1.7 | dxs [ECUMN_0459] | -
DXPRIi: 1-deoxy-D-xylulose reductoisomerase | 1-deoxy-D-xylulose 5-phosphate + H+ + NADPH → 2-C-methyl-D-erythritol 4-phosphate + NADP+ | cytosol | 1.1.1.267 | dxr [ECUMN_0170] | -
MEPCT: 2-C-methyl-D-erythritol 4-phosphate cytidylyltransferase | 2-C-methyl-D-erythritol 4-phosphate + CTP + H+ → 4-(cytidine 5'-diphospho)-2-C-methyl-D-erythritol + Diphosphate | cytosol | 2.7.7.60 | ispD [ECUMN_3071] | -
CDPMEK: 4-(cytidine 5'-diphospho)-2-C-methyl-D-erythritol kinase | 4-(cytidine 5'-diphospho)-2-C-methyl-D-erythritol + ATP → 2-phospho-4-(cytidine 5'-diphospho)-2-C-methyl-D-erythritol + ADP + H+ | cytosol | 2.7.1.148 | ispE [ECUMN_1505] | -
MECDPS: 2-C-methyl-D-erythritol 2,4-cyclodiphosphate synthase | 2-phospho-4-(cytidine 5'-diphospho)-2-C-methyl-D-erythritol → 2-C-methyl-D-erythritol 2,4-cyclodiphosphate + CMP | cytosol | 4.6.1.12 | ispF [ECUMN_3070] | -
MECDPDH5: 2C-methyl-D-erythritol 2,4 cyclodiphosphate dehydratase | 2-C-methyl-D-erythritol 2,4-cyclodiphosphate + 2 Flavodoxin reduced + H+ → 2 Flavodoxin semi oxidized + 1-hydroxy-2-methyl-2-(E)-butenyl 4-diphosphate + H2O | cytosol | - | (fldB [ECUMN_3237] and ispG [ECUMN_2835]) or (fldA [ECUMN_0770] and ispG [ECUMN_2835]) | -
DMPPS: 1-hydroxy-2-methyl-2-(E)-butenyl 4-diphosphate reductase (dmpp) | 1-hydroxy-2-methyl-2-(E)-butenyl 4-diphosphate + H+ + NADH → Dimethylallyl diphosphate + H2O + NAD+ | cytosol | 1.17.1.2 | ispH [ECUMN_0030] | -
DMATT: Dimethylallyltranstransferase | Dimethylallyl diphosphate + Isopentenyl diphosphate → Geranyl diphosphate + Diphosphate | cytosol | 2.5.1.1 | ispA [ECUMN_0460] | -
GRTT: Geranyltranstransferase | Geranyl diphosphate + Isopentenyl diphosphate → Farnesyl diphosphate + Diphosphate | cytosol | 2.5.1.10 | ispA [ECUMN_0460] | -
HEMEOS: Heme O synthase | Farnesyl diphosphate + H2O + Protoheme → Heme O + Diphosphate | cytosol | 2.5.1.- | cyoE [ECUMN_0467] | -
OCTDPS: Octaprenyl pyrophosphate synthase | Farnesyl diphosphate + 5 Isopentenyl diphosphate → All-trans-Octaprenyl diphosphate + 5 Diphosphate | cytosol | 2.5.1.90 | ispB [ECUMN_3667] | -
HBZOPT: Hydroxybenzoate octaprenyltransferase | 4-Hydroxybenzoate + All-trans-Octaprenyl diphosphate → 3-Octaprenyl-4-hydroxybenzoate + Diphosphate | cytosol | 2.5.1.39 | ubiA [ECUMN_4574] | -
OPHBDC: Octaprenyl-hydroxybenzoate decarboxylase | 3-Octaprenyl-4-hydroxybenzoate + H+ → 2-Octaprenylphenol + CO2 | cytosol | 4.1.1.98 | ubiD [ECUMN_4367] and ubiX [ECUMN_2651] | -
OPHHX: 2-Octaprenylphenol hydroxylase | 2-Octaprenylphenol + 0.5 O2 → 2-Octaprenyl-6-hydroxyphenol | cytosol | - | ubiB [ECUMN_4361] | -
OHPHM: 2-octaprenyl-6-hydroxyphenol methylase | 2-Octaprenyl-6-hydroxyphenol + S-Adenosyl-L-methionine → 2-Octaprenyl-6-methoxyphenol + S-Adenosyl-L-homocysteine + H+ | cytosol | 2.1.1.222 | ubiG [ECUMN_2569] | -
OMPHHX: 2-octaprenyl-6-methoxyphenol hydroxylase | 2-Octaprenyl-6-methoxyphenol + 0.5 O2 → 2-Octaprenyl-6-methoxy-1,4-benzoquinol | cytosol | - | ubiH [ECUMN_3249] | -
OMBZLM: 2-Octaprenyl-6-methoxy-benzoquinol methylase | 2-Octaprenyl-6-methoxy-1,4-benzoquinol + S-Adenosyl-L-methionine → 2-Octaprenyl-3-methyl-6-methoxy- 1,4-benzoquinol + S-Adenosyl-L-homocysteine + H+ | cytosol | 2.1.1.201 | ubiE [ECUMN_4359] | -
OMMBLHX: 2-Octaprenyl-3-methyl-6-methoxy-1,4-benzoquinol hydroxylase | 2-Octaprenyl-3-methyl-6-methoxy- 1,4-benzoquinol + 0.5 O2 → 2-Octaprenyl-3-methyl-5-hydroxy-6-methoxy-1,4-benzoquinol | cytosol | - | ubiF [ECUMN_0755] | -
DMQMT: 3-Dimethylubiquinonol 3-methyltransferase | 2-Octaprenyl-3-methyl-5-hydroxy-6-methoxy-1,4-benzoquinol + S-Adenosyl-L-methionine → S-Adenosyl-L-homocysteine + H+ + Ubiquinol-8 | cytosol | 2.1.1.64 | ubiG [ECUMN_2569] | -
OMMBLHX3: 2-Octaprenyl-3-methyl-6-methoxy-1,4-benzoquinol hydroxylase (anaerobic) | 2-Octaprenyl-3-methyl-6-methoxy- 1,4-benzoquinol + 2 ATP + 3 H2O + NAD+ → 2-Octaprenyl-3-methyl-5-hydroxy-6-methoxy-1,4-benzoquinol + 2 ADP + 3 H+ + NADH + 2 Phosphate | cytosol | - | - | -
OMPHHX3: 2-octaprenyl-6-methoxyphenol hydroxylase (anaerobic) | 2-Octaprenyl-6-methoxyphenol + 2 ATP + 3 H2O + NAD+ → 2-Octaprenyl-6-methoxy-1,4-benzoquinol + 2 ADP + 3 H+ + NADH + 2 Phosphate | cytosol | - | - | -
OPHHX3: 2-Octaprenylphenol hydroxylase (anaerobic) | 2-Octaprenylphenol + 2 ATP + 3 H2O + NAD+ → 2-Octaprenyl-6-hydroxyphenol + 2 ADP + 3 H+ + NADH + 2 Phosphate | cytosol | - | - | -
DHNAOT4: 1,4-dihydroxy-2-naphthoate octaprenyltransferase | 1,4-Dihydroxy-2-naphthoate + H+ + All-trans-Octaprenyl diphosphate → 2-Demethylmenaquinol 8 + CO2 + Diphosphate | cytosol | 2.5.1.74 | menA [ECUMN_4460] | -
AMMQLT8: S-adenosylmethione:2-demthylmenaquinole methyltransferase (menaquinone 8) | 2-Demethylmenaquinol 8 + S-Adenosyl-L-methionine → S-Adenosyl-L-homocysteine + H+ + Menaquinol 8 | cytosol | 2.1.1.163 | ubiE [ECUMN_4359] | -
UDCPDPS: Undecaprenyl diphosphate synthase | Farnesyl diphosphate + 8 Isopentenyl diphosphate → 8 Diphosphate + Undecaprenyl diphosphate | cytosol | 2.5.1.31 | ispU [ECUMN_0171] | -
IPDDI: Isopentenyl-diphosphate D-isomerase | Isopentenyl diphosphate ⇌ Dimethylallyl diphosphate | cytosol | 5.3.3.2 | idi [ECUMN_3231] | -
IPDPS: 1-hydroxy-2-methyl-2-(E)-butenyl 4-diphosphate reductase (ipdp) | 1-hydroxy-2-methyl-2-(E)-butenyl 4-diphosphate + H+ + NADH → H2O + Isopentenyl diphosphate + NAD+ | cytosol | 1.17.1.2 | ispH [ECUMN_0030] | -
MECDPDH2: 2C-methyl-D-erythritol 2,4 cyclodiphosphate dehydratase | 2-C-methyl-D-erythritol 2,4-cyclodiphosphate + NADH → 1-hydroxy-2-methyl-2-(E)-butenyl 4-diphosphate + H2O + NAD+ | cytosol | - | ispG [ECUMN_2835] | -
PDX5PS: Pyridoxine 5'-phosphate synthase | 1-deoxy-D-xylulose 5-phosphate + NAD+ + O-Phospho-4-hydroxy-L-threonine → CO2 + 2 H2O + H+ + NADH + Pyridoxine 5'-phosphate + Phosphate | cytosol | - | pdxA [ECUMN_0054] and pdxJ [ECUMN_2885] | -
PDX5PO2: Pyridoxine 5'-phosphate oxidase (anaerboic | NAD+ + Pyridoxine 5'-phosphate → H+ + NADH + Pyridoxal 5'-phosphate | cytosol | - | - | -
ALATA_D2: D-alanine transaminase | D-Alanine + Pyridoxal 5'-phosphate → Pyridoxamine 5'-phosphate + Pyruvate | cytosol | - | glyA [ECUMN_2871] or ltaE [ECUMN_1065] | -
HYPOE: Hypothetical enyme | H2O + Pyridoxamine 5'-phosphate → Phosphate + Pyridoxamine | cytosol | 3.1.3.74 | - | -
PYDAMK: Pyridoxamine kinase | ATP + Pyridoxamine → ADP + H+ + Pyridoxamine 5'-phosphate | cytosol | 2.7.1.35 | pdxK [ECUMN_2740] | -
PYAM5PO: Pyridoxamine 5'-phosphate oxidase | H2O + O2 + Pyridoxamine 5'-phosphate → Hydrogen peroxide + Ammonium + Pyridoxal 5'-phosphate | cytosol | 1.4.3.5 | pdxH [ECUMN_1929] | -
ALATA_L2: Alanine transaminase | L-Alanine + Pyridoxal 5'-phosphate → Pyridoxamine 5'-phosphate + Pyruvate | cytosol | - | ltaE [ECUMN_1065] or glyA [ECUMN_2871] | -
PYDXPP: Pyridoxal 5-phosphate phosphatase | H2O + Pyridoxal 5'-phosphate → Phosphate + Pyridoxal | cytosol | 3.1.3.74 | cof [ECUMN_0486] or yigL [ECUMN_4352] or ybhA [ECUMN_0851] | -
PYDXK: Pyridoxal kinase | ATP + Pyridoxal → ADP + H+ + Pyridoxal 5'-phosphate | cytosol | 2.7.1.35 | pdxY [ECUMN_1927] or pdxK [ECUMN_2740] | -
PDX5POi: Pyridoxine 5'-phosphate oxidase | O2 + Pyridoxine 5'-phosphate → Hydrogen peroxide + Pyridoxal 5'-phosphate | cytosol | 1.4.3.5 | pdxH [ECUMN_1929] | -
PDXPP: Pyridoxine 5-phosphate phosphatase | H2O + Pyridoxine 5'-phosphate → Phosphate + Pyridoxine | cytosol | 3.1.3.74 | ybhA [ECUMN_0851] | -
PYDXNK: Pyridoxine kinase | ATP + Pyridoxine → ADP + H+ + Pyridoxine 5'-phosphate | cytosol | 2.7.1.35 | pdxK [ECUMN_2740] | -
THZPSN3: Thiazole phosphate synthesis | ATP + Dehydroglycine + 1-deoxy-D-xylulose 5-phosphate + H+ + IscS with bound sulfur + NADPH → 4-Methyl-5-(2-phosphoethyl)-thiazole + AMP + CO2 + 2 H2O + IscS sulfur acceptor protein + NADP+ + Diphosphate | cytosol | - | iscS [ECUMN_2850] and thiF [ECUMN_4516] and thiH [ECUMN_4513] and thiI [ECUMN_0462] and thiS [ECUMN_4515] | -
TMPPP: Thiamine-phosphate diphosphorylase | 2-Methyl-4-amino-5-hydroxymethylpyrimidine diphosphate + 4-Methyl-5-(2-phosphoethyl)-thiazole + H+ → Diphosphate + Thiamin monophosphate | cytosol | 2.5.1.3 | thiE [ECUMN_4517] | -
TMPK: Thiamine-phosphate kinase | ATP + Thiamin monophosphate → ADP + Thiamine diphosphate | cytosol | 2.7.4.16 | thiL [ECUMN_0455] | -
TDP: Thiamin pyrophosphatase | H2O + Thiamine diphosphate → H+ + Phosphate + Thiamin monophosphate | cytosol | 3.6.1.-, 3.6.1.15 | ymfB [ECUMN_1378] | -
ThDPAT: ThDP adenylyl transferase | ADP + H+ + Thiamine diphosphate → Adenosine thiamine triphosphate + Phosphate | cytosol | 2.7.7 | - | -
ICYSDS: ISC Cysteine desulfuration | L-Cysteine + IscS sulfur acceptor protein → L-Alanine + IscS with bound sulfur | cytosol | - | iscS [ECUMN_2850] | -
AOXSr2: 8-amino-7-oxononanoate synthase | L-Alanine + Pimeloyl-[acyl-carrier protein] → 8-Amino-7-oxononanoate + Acyl carrier protein + CO2 | cytosol | 2.3.1.47 | bioF [ECUMN_0918] | -
AMAOTr: Adenosylmethionine-8-amino-7-oxononanoate transaminase | 8-Amino-7-oxononanoate + S-Adenosyl-L-methionine ⇌ S-Adenosyl-4-methylthio-2-oxobutanoate + 7,8-Diaminononanoate | cytosol | 2.6.1.62 | bioA [ECUMN_0916] | -
DBTS: Dethiobiotin synthase | ATP + CO2 + 7,8-Diaminononanoate → ADP + Dethiobiotin + 3 H+ + Phosphate | cytosol | 6.3.3.3 | bioD [ECUMN_0920] | -
BTS5: Biotin synthase | [2Fe-2S] iron-sulfur cluster + S-Adenosyl-L-methionine + Dethiobiotin → [2Fe-1S] desulfurated iron-sulfur cluster + Biotin + 5'-Deoxyadenosine + H+ + L-Methionine | cytosol | - | bioB [ECUMN_0917] | -
I2FE2SR: ISC [2Fe-2S] regeneration | [2Fe-1S] desulfurated iron-sulfur cluster + IscS with bound sulfur + IscU scaffold protein → 4 H+ + IscS sulfur acceptor protein + IscU with bound [2Fe-2S] cluster | cytosol | - | iscS [ECUMN_2850] and iscU [ECUMN_2849] | -
I2FE2SS2: ISC [2Fe-2S] Synthesis II | FADH2 + 2 Fe2+ + 2 IscS with bound sulfur + IscU with bound [2Fe-2S] cluster → FAD + 6 H+ + 2 IscS sulfur acceptor protein + IscU with two bound [2Fe-2S] clusters | cytosol | - | cyaY [ECUMN_4331] and iscS [ECUMN_2850] and iscU [ECUMN_2849] | -
I4FE4SR: ISC [4Fe-4S] Reduction | FADH2 + 2 H+ + IscU with two bound [2Fe-2S] clusters → FAD + IscU with bound [4Fe-4S] cluster | cytosol | - | iscU [ECUMN_2849] | -
I4FE4ST: ISC [4Fe-4S] Transfer | 4 H+ + IscU with bound [4Fe-4S] cluster → [4Fe-4S] iron-sulfur cluster + IscU scaffold protein | cytosol | - | iscA [ECUMN_2848] and iscU [ECUMN_2849] | -
FESD1s: Iron-sulfur cluster damage (peroxide, spontaneous) | 2 [4Fe-4S] iron-sulfur cluster + Hydrogen peroxide + 2 H+ → 2 [3Fe-4S] damaged iron-sulfur cluster + 2 Iron (Fe3+) + 2 H2O | cytosol | - | none (spontaneous) | -
FESR: Iron-sulfur cluster repair | [3Fe-4S] damaged iron-sulfur cluster + Fe2+ → [4Fe-4S] iron-sulfur cluster | cytosol | - | ytfE [ECUMN_4746] | -
FESD2s: Iron-sulfur cluster damage (nitrous oxide, spontaneous) | 2 [4Fe-4S] iron-sulfur cluster + 2 H+ + 2 Nitric oxide → 2 [3Fe-4S] damaged iron-sulfur cluster + 2 Iron (Fe3+) + H2O + Nitrous oxide | cytosol | - | none (spontaneous) | -
FE3Ri: Fe(III) reduction | FADH2 + 2 Iron (Fe3+) → FAD + 2 Fe2+ + 2 H+ | cytosol | - | fre [ECUMN_4368] | -
FCLT: Ferrochelatase | Fe2+ + Protoporphyrin → 2 H+ + Protoheme | cytosol | 4.99.1.1 | hemH [ECUMN_0514] | -
I2FE2SS: ISC [2Fe-2S] Synthesis | FADH2 + 2 Fe2+ + 2 IscS with bound sulfur + IscU scaffold protein → FAD + 6 H+ + 2 IscS sulfur acceptor protein + IscU with bound [2Fe-2S] cluster | cytosol | - | cyaY [ECUMN_4331] and iscS [ECUMN_2850] and iscU [ECUMN_2849] | -
I2FE2ST: ISC [2Fe-2S] Transfer | 4 H+ + IscU with bound [2Fe-2S] cluster → [2Fe-2S] iron-sulfur cluster + IscU scaffold protein | cytosol | - | iscA [ECUMN_2848] and iscU [ECUMN_2849] | -
S2FE2SS2: SUF [2Fe-2S] Synthesis II | ATP + FADH2 + 2 Fe2+ + H2O + SufBCD with bound [2Fe-2S] cluster + 2 SufSE with bound sulfur → ADP + FAD + 7 H+ + Phosphate + SufBCD with two bound [2Fe-2S] clusters + 2 SufSE sulfur acceptor complex | cytosol | - | cyaY [ECUMN_4331] and sufB [ECUMN_1972] and sufC [ECUMN_1971] and sufD [ECUMN_1970] and sufE [ECUMN_1968] and sufS [ECUMN_1969] | -
S4FE4SR: SUF [4Fe-4S] Reduction | FADH2 + 2 H+ + SufBCD with two bound [2Fe-2S] clusters → FAD + SufBCD with bound [4Fe-4S] cluster | cytosol | - | sufB [ECUMN_1972] and sufC [ECUMN_1971] and sufD [ECUMN_1970] | -
S4FE4ST: SUF [4Fe-4S] Transfer | 4 H+ + SufBCD with bound [4Fe-4S] cluster → [4Fe-4S] iron-sulfur cluster + SufBCD scaffold complex | cytosol | - | sufA [ECUMN_1973] and sufB [ECUMN_1972] and sufC [ECUMN_1971] and sufD [ECUMN_1970] | -
LIPOS: Lipoate synthase | [4Fe-4S] iron-sulfur cluster + 2 S-Adenosyl-L-methionine + H+ + NAD+ + Octanoate (protein bound) → [2Fe-2S] iron-sulfur cluster + 2 5'-Deoxyadenosine + 2 Fe2+ + Lipoate (protein bound) + 2 L-Methionine + NADH | cytosol | - | lipA [ECUMN_0720] | -
5DOAN: 5'-deoxyadenosine nuclosidase | 5'-Deoxyadenosine + H2O → 5'-deoxyribose + Adenine | cytosol | - | pfs [ECUMN_0157] | -
S2FE2SS: SUF [2Fe-2S] Synthesis | ATP + FADH2 + 2 Fe2+ + H2O + SufBCD scaffold complex + 2 SufSE with bound sulfur → ADP + FAD + 7 H+ + Phosphate + SufBCD with bound [2Fe-2S] cluster + 2 SufSE sulfur acceptor complex | cytosol | - | cyaY [ECUMN_4331] and sufB [ECUMN_1972] and sufC [ECUMN_1971] and sufD [ECUMN_1970] and sufE [ECUMN_1968] and sufS [ECUMN_1969] | -
S2FE2ST: SUF [2Fe-2S] Transfer | 4 H+ + SufBCD with bound [2Fe-2S] cluster → [2Fe-2S] iron-sulfur cluster + SufBCD scaffold complex | cytosol | - | sufA [ECUMN_1973] and sufB [ECUMN_1972] and sufC [ECUMN_1971] and sufD [ECUMN_1970] | -
S2FE2SR: SUF [2Fe-2S] regeneration | [2Fe-1S] desulfurated iron-sulfur cluster + ATP + H2O + SufBCD scaffold complex + SufSE with bound sulfur → ADP + 5 H+ + Phosphate + SufBCD with bound [2Fe-2S] cluster + SufSE sulfur acceptor complex | cytosol | - | sufB [ECUMN_1972] and sufC [ECUMN_1971] and sufD [ECUMN_1970] and sufE [ECUMN_1968] and sufS [ECUMN_1969] | -
SCYSDS: SUF Cysteine desulfuration | L-Cysteine + SufSE sulfur acceptor complex → L-Alanine + SufSE with bound sulfur | cytosol | - | sufE [ECUMN_1968] and sufS [ECUMN_1969] | -
SHCHF: Sirohydrochlorin ferrochelatase | Fe2+ + Sirohydrochlorin → 3 H+ + Siroheme | cytosol | 4.99.1.4 | cysG [ECUMN_3831] | -
MOADSUx: MoaD sulfuration (nadh, assumed) | IscS with bound sulfur + MoaD Protein with bound AMP + NADH → AMP + IscS sulfur acceptor protein + MoaD Protein with thiocarboxylate + NAD+ | cytosol | - | iscS [ECUMN_2850] and moaD [ECUMN_0927] | -
MPTS: Molybdopterin synthase | Cyclic pyranopterin monophosphate + Copper + 2 MoaD Protein with thiocarboxylate → 5 H+ + 2 MoaD Protein with carboxylate + Molybdopterin | cytosol | - | moaD [ECUMN_0927] and moaE [ECUMN_0928] | -
MPTSS: Molybdopterin synthase sulfurylase | ATP + H+ + MoaD Protein with carboxylate → MoaD Protein with bound AMP + Diphosphate | cytosol | - | moeB [ECUMN_1014] | -
MPTAT: Molybdopterin adenylyltransferase | ATP + H+ + Molybdopterin → Adenylated molybdopterin + Diphosphate | cytosol | 2.7.7.75 | mogA [ECUMN_0010] | -
BMOCOS: Bis-molybdenum cofactor synthase | Molybdenum cofactor + Adenylated molybdopterin → AMP + Bis-molybdenum cofactor + Copper | cytosol | - | moeA [ECUMN_1015] | -
BMOGDS1: Bis-molybdopterin guanine dinucleotide synthase (single GDP) | Bis-molybdenum cofactor + GTP + H+ → Bis-molybdopterin mono-guanine dinucleotide + Diphosphate | cytosol | - | mobA [ECUMN_4381] or (mobA [ECUMN_4381] and mobB [ECUMN_4380]) | -
BMOGDS2: Bis-molybdopterin guanine dinucleotide synthase | Bis-molybdopterin mono-guanine dinucleotide + GTP + H+ → Bis-molybdopterin guanine dinucleotide + Diphosphate | cytosol | - | mobA [ECUMN_4381] or (mobA [ECUMN_4381] and mobB [ECUMN_4380]) | -
BWCOS: Tungsten bispterin cofactor synthase | Adenylated molybdopterin + Tungsten binding cofactor → AMP + Tungsten bispterin cofactor + Copper | cytosol | - | moeA [ECUMN_1015] | -
BWCOGDS1: Tungsten bispterin guanine dinucleotide synthase (single GDP) | Tungsten bispterin cofactor + GTP + H+ → Tungsten bispterin cofactor mono-guanine dinucleotide + Diphosphate | cytosol | - | mobA [ECUMN_4381] or (mobA [ECUMN_4381] and mobB [ECUMN_4380]) | -
BWCOGDS2: Tungsten bispterin guanine dinucleotide synthase | Tungsten bispterin cofactor mono-guanine dinucleotide + GTP + H+ → Tungsten bispterin cofactor guanine dinucleotide + Diphosphate | cytosol | - | mobA [ECUMN_4381] or (mobA [ECUMN_4381] and mobB [ECUMN_4380]) | -
MOCOS: Molybdenum cofactor synthase | 2 H+ + Molybdate + Adenylated molybdopterin → AMP + Copper + H2O + Molybdenum cofactor | cytosol | - | moeA [ECUMN_1015] | -
MOCDS: Molybdopterin cytidine dinucleotide synthase | CTP + H+ + Molybdenum cofactor → Molybdopterin cytosine dinucleotide + Diphosphate | cytosol | - | ygfJ [ECUMN_3220] | -
MOGDS: Molybdopterin guanine dinucleotide synthase | GTP + H+ + Molybdenum cofactor → Molybdopterin guanine dinucleotide + Diphosphate | cytosol | - | mobA [ECUMN_4381] or (mobA [ECUMN_4381] and mobB [ECUMN_4380]) | -
WCOS: Tungsten pterin cofactor synthase | 2 H+ + Adenylated molybdopterin + Tungstate → AMP + Copper + H2O + Tungsten binding cofactor | cytosol | - | moeA [ECUMN_1015] | -
THZPSN: Thiazole phosphate synthesis | ATP + L-Cysteine + 1-deoxy-D-xylulose 5-phosphate + L-Tyrosine → 4-Hydroxy-benzyl alcohol + 4-Methyl-5-(2-phosphoethyl)-thiazole + L-Alanine + AMP + CO2 + H2O + H+ + Diphosphate | cytosol | - | iscS [ECUMN_2850] and thiF [ECUMN_4516] and (thiH [ECUMN_4513] and thiG [ECUMN_4514]) and thiI [ECUMN_0462] and thiS [ECUMN_4515] | -
GLUCYS: Gamma-glutamylcysteine synthetase | ATP + L-Cysteine + L-Glutamate → ADP + Gamma-L-Glutamyl-L-cysteine + H+ + Phosphate | cytosol | 6.3.2.2 | gshA [ECUMN_3013] | -
GTHS: Glutathione synthetase | ATP + Gamma-L-Glutamyl-L-cysteine + Glycine → ADP + Reduced glutathione + H+ + Phosphate | cytosol | 6.3.2.3 | gshB [ECUMN_3299] | -
FALGTHLs: Formaldehyde glutathione ligase (spontaneous) | Formaldehyde + Reduced glutathione ⇌ Hydroxymethylglutathione | cytosol | 4.4.1.22 | none (spontaneous) | -
FALDH2: Formaldehyde dehydrogenase | Hydroxymethylglutathione + NAD+ ⇌ S-Formylglutathione + H+ + NADH | cytosol | 1.1.1.284 | frmA [ECUMN_0399] | -
SFGTHi: S-Formylglutathione hydralase | S-Formylglutathione + H2O → Formate + Reduced glutathione + H+ | cytosol | 3.1.2.12 | frmC [ECUMN_2489] or frmB [ECUMN_0398] | -
GTHOr: Glutathione oxidoreductase | Oxidized glutathione + H+ + NADPH ⇌ 2 Reduced glutathione + NADP+ | cytosol | 1.8.1.7 | gor [ECUMN_3985] | -
GLUTRS: Glutamyl-tRNA synthetase | ATP + L-Glutamate + TRNA (Glu) → AMP + L-Glutamyl-tRNA(Glu) + Diphosphate | cytosol | 6.1.1.17, 6.1.1.24 | gltX [ECUMN_2727] | -
GLUTRR: Glutamyl-tRNA reductase | L-Glutamyl-tRNA(Glu) + H+ + NADPH → L-Glutamate 1-semialdehyde + NADP+ + TRNA (Glu) | cytosol | 1.2.1.70 | hemA [ECUMN_1507] | -
G1SAT: Glutamate-1-semialdehyde aminotransferase | L-Glutamate 1-semialdehyde ⇌ 5-Amino-4-oxopentanoate | cytosol | 5.4.3.8 | hemL [ECUMN_0151] | -
PPBNGS: Porphobilinogen synthase | 2 5-Amino-4-oxopentanoate → 2 H2O + H+ + Porphobilinogen | cytosol | 4.2.1.24 | hemB [ECUMN_0409] | -
HMBS: Hydroxymethylbilane synthase | H2O + 4 Porphobilinogen → Hydroxymethylbilane + 4 Ammonium | cytosol | 2.5.1.61, 4.3.1.8 | hemC [ECUMN_4329] | -
UPP3S: Uroporphyrinogen-III synthase | Hydroxymethylbilane → H2O + Uroporphyrinogen III | cytosol | 4.2.1.75 | hemD [ECUMN_4328] | -
UPP3MT: Uroporphyrinogen methyltransferase | 2 S-Adenosyl-L-methionine + Uroporphyrinogen III → 2 S-Adenosyl-L-homocysteine + Dihydrosirohydrochlorin + H+ | cytosol | 2.1.1.107 | hemX [ECUMN_4327] or cysG [ECUMN_3831] | -
SHCHD2: Sirohydrochlorin dehydrogenase (NAD) | Dihydrosirohydrochlorin + NAD+ → H+ + NADH + Sirohydrochlorin | cytosol | 1.3.1.76 | cysG [ECUMN_3831] | -